Pathway figure: JAK/STAT in Interstitial Lung Diseases; Molecular and Cellular Mechanisms
Paper: Role of JAK/STAT in Interstitial Lung Diseases; Molecular and Cellular Mechanisms. Paula Montero, et al. Int J Mol Sci. 2021 Jun;22(12):6211. PMC8226626, F1
Text mining of the figure suggests these Homo sapiens genes: IL4, IL6, IL11, IL31, TYK2, JAK3, STAT6, IL13, STAT1, STAT3, EGF, JAK2

Caption: JAK/STAT activation and downstream signaling pathways in ILDs. (A) IL-4 binds to the type-I IL-4 receptor, constituted by the IL-4 receptor α chain (IL-4Rα) and the gamma chain (γc). Additionally, both IL-4 and IL-13 bind to the type II receptor made up of IL-4Rα/IL-13Rα1. Stimulation of these receptors activates IL-4Rα and associated JAK1 to phosphorylate STAT6 monomers, which then homodimerize and translocate to the nucleus when it activates fibrotic responses. (B) IL-6 and IL11 activate the receptor gp130. This receptor has shown binding to JAK1, JAK2, and TYK2 in other diseases; however, in ILDs, is not elucidated, which JAK induces the phosphorylation of STAT3. The same happens after gp130 stimulation by IL-31, which leads to STAT1 activation. Then, both STAT3 and STAT1 travel dimerized to the nucleus. (C) Non-canonical activation of TGF-β1 signaling pathway starts with its binding to the TGF-β1 receptor, and then the phosphorylation of JAK2 occurs, leading to STAT3 activation and homodimerization. (D) Indirect evidence of JAK/STAT pathway activation by growth factors. Here, there are represented the different JAKs and STATS found activated after stimulation of each receptor with epidermal growth factor (EGF), vascular endothelial growth factor (VEGF), platelet-derived growth factor (PDGF), and fibroblast growth factor (FGF) in other diseases different to ILD. The image was created with BioRender.
